Organism: Talaromyces stipitatus (strain ATCC 10500 / CBS 375.48 / QM 6759 / NRRL 1006) (Penicillium stipitatum)

Sub-pathway: L-methionine from S-methyl-5-thio-alpha-D-ribose 1-phosphate
Step 1 of 6: Methylthioribose-1-phosphate isomerase, gene mri1, UniProt B8M7D2, EC 5.3.1.23
  5-(methylsulfanyl)-alpha-D-ribose 1-phosphate = 5-(methylsulfanyl)-D-ribulose 1-phosphate [RHEA:19989]
  Location: Cytoplasm. Nucleus
  Evidence for the pathway: by sequence model
Step 2 of 6: Methylthioribulose-1-phosphate dehydratase, gene mde1, UniProt B8LXM1, EC 4.2.1.109
  5-(methylsulfanyl)-D-ribulose 1-phosphate = 5-methylsulfanyl-2,3-dioxopentyl phosphate + H2O [RHEA:15549]
  Cofactors: Zn(2+)
  Location: Cytoplasm
  Evidence for the pathway: by sequence model

Pathway: L-methionine biosynthesis via salvage pathway (amino-acid biosynthesis) in Talaromyces stipitatus (strain ATCC 10500 / CBS 375.48 / QM 6759 / NRRL 1006) (Penicillium stipitatum).
